ATP4A (Homo sapiens): relations recorded in PathBank
Pathway Commons derived these pairs by rule from the database's reactions. Any PMIDs belong to those reactions, and may not test the pair.

ATP4A catalyses a step that follows the step catalysed by SLC12A1 [PMID 2160952, 7629105, 7900835, 8640224, 10617769, 12657561 and 1 more].
ATP4A catalyses a step that precedes the step catalysed by ATP1B4; SLC12A1 [PMID 2160952, 7629105, 7900835, 8640224, 10617769, 12657561 and 1 more].